dibutylnitrosamine
Oryctolagus cuniculus, Comparative Toxicogenomics Database, MeSH C012279

Interactions in context:
- CYP2E1 protein results in increased metabolism of dibutylnitrosamine (PMID 8625499)
